Bismuth subcitrate potassium Drug Metabolism (SMP0130585, PW132253)

Organism: Homo sapiens
Category: Metabolite Pathway / Metabolic

Summary
Bismuth subcitrate potassium is a drug that is not metabolized by the human body as determined by current research and biotransformer analysis. Bismuth subcitrate potassium passes through the liver and is then excreted from the body mainly through the kidney.

Proteins
Solute carrier organic anion transporter family member 1B1 (SLCO1B1, Q9Y6L6)

Compounds and other labels in the diagram
Bismuth; Liver; Potassium

References
PMID 29126136, PMID 10358072, PMID 10601278, PMID 10644574